# CopR regulon

Organism: Streptococcus mitis B6
Source: RegPrecise 3
Regulator type: Transcription factor
Regulation mode: repressor
Size: 3 genes in 1 operons
Method: comparative genomics reconstruction; positions are relative to the first gene's start codon

Regulated operons:
- copR-copA2-copA. Sites: TAGTTGACAAATGTAGATTT at -73 (score 6); TAATTGACAAATGTAGATTT at -33 (score 6). Genes: copR (smi_1434): Copper transport transcriptional regulator CopR, CopY family; copA2 (smi_1433): Copper-exporting ATPase (EC 3.6.3.4); copA (smi_1432): Copper-translocating P-type ATPase (EC 3.6.3.4).

Biological process: Copper homeostasis
Effector: Copper ion, (Cu2+)
Regulator family: CopY
Regulator locus tag: smi_1434
Regulog: CopR - Streptococcaceae
